Pathway figure: APP matrix approach
Paper: Key questions for the future of amyloid research in dementia: a framework for integrating complex datasets. Sally Hunter, et al. Mol Psychiatry. 2025 Aug 22;30(10). PMC12436173, F2
Candidate Homo sapiens genes, from OCR of the figure and alias matching: APP, BACE1, BACE2

Caption: Adapted from [87]: Green: N-terminal fragments, blue: Aβ and P3 type fragments, purple: other fragments, grey: regulatory factors and processes. 1. Full length APP expression is likely rate limiting both for full length APP functional interactions and APP cleavages; factors that regulate APP expression and trafficking to particular cellular compartments may involve multiple cellular systems. 2. Factors that regulate the likelihood of the various APP cleavages, e.g. phosphorylation of threonine APP668 in the intracellular domain [125] may involve multiple cellular systems. 3. α-cleavage, involving the A Disintegrin And Metalloproteinase (ADAM)s 10, 17 and 9 [126], generates sAPPα and the carboxy terminal fragment (CTF) C83 and is considered to be constitutive and in contrast to β-cleavage appears to include redundancy of multiple enzymes. 4. β-cleavage involving BACE1 generates sAPPβ and the CTF C99 [127]; competitive inhibition arising from other substrates of BACE1 [128] requires clarification. 5. Other cleavages, e.g. by BACE2 [129] and the N-terminal eta-cleavage [130], have been omitted here for clarity but must be included in the full APP matrix approach. 6. Factors regulating processing of particular CTFs in specific cellular compartments require further clarification. 7. Factors regulating the expression, trafficking and functions of PSs [131] either dependent or independent from the γ-secretase complex [132] and competitive inhibition between different γ-secretase substrates e.g. Notch 1 [133] require clarification; while proteolysis of the CTFs C83 and C99 by γ-secretase may be differently affected by γ-secretase inhibitors [134] the relative affinities of γ-secretase with all CTFs have not been fully described. 8. Multiple molecular forms (amino acid sequences, post-translational modifications and aggregation states) have been collapsed into a single node for both Aβ and P3 for clarity but would be required in the full APP matrix. Further processing pathways e.g. via BACE2 [129] and catabolism of fragments e.g. Aβ [135] and CTFs [136] have also been omitted for clarity
